Ortholog: cag pathogenicity island protein 23
KEGG ortholog K12108
Symbol: cag23
EC: 7.4.2.8

## Pathways
* Epithelial cell signaling in Helicobacter pylori infection (map05120)

## Modules
* Helicobacter pylori pathogenicity signature, cagA pathogenicity island (M00564)

## Functional classification
* KEGG Orthology (KO) > Brite Hierarchies > Protein families: signaling and cellular processes > Secretion system
* Enzymes > 7. Translocases > 7.4  Catalysing the translocation of amino acids and peptides > 7.4.2  Linked to the hydrolysis of a nucleoside triphosphate > 7.4.2.8  protein-secreting ATPase
* Secretion system > Type IV secretion system > Cag pathogenicity island (PAI) protein

## Cross-references
* COG: COG3451
* GO: 0008564
* TC: 3.A.7.12.1

## References
* Kutter S et al. Protein subassemblies of the Helicobacter pylori Cag type IV secretion system revealed by localization and interaction studies. J Bacteriol 190:2161-71 (2008) doi:10.1128/JB.01341-07
* Fischer W et al. Systematic mutagenesis of the Helicobacter pylori cag pathogenicity island: essential genes for CagA translocation in host cells and induction of interleukin-8. Mol Microbiol 42:1337-48 (2001) doi:10.1046/j.1365-2958.2001.02714.x
